A KEGG ortholog group

Functional classification
- KEGG Orthology (KO) > Brite Hierarchies > Protein families: signaling and cellular processes > Transporters
- Transporters > Other transporters > Pores ion channels

This ortholog is benzoate transport porin.
KEGG ortholog K21758
Symbol: benP

Cross-references
- TC: 1.B.25.2.1

References
- Clark TJ et al. The benPK operon, proposed to play a role in transport, is part of a regulon for benzoate catabolism in Acinetobacter sp. strain ADP1. Microbiology 148:1213-23 (2002) doi:10.1099/00221287-148-4-1213
